Regulator: Histone H3
Type: protein family
Organism: Homo sapiens
Identifier: SIGNOR-PF69
Members: H3Y1, H3Y2, H3C1, H3-3A, H3-4, H3-2, H3-5, H3C15

Targets:
1. Histone H3 (protein family) is a component of Nucleosome (complex). PMID 21812398